magnesium/cobalt transport protein (corA, PA5268)

Organism: Pseudomonas aeruginosa PAO1
Location: Cytoplasmic Membrane
General function: metal ion transport, transmembrane transport, magnesium ion transport
Specific function: metal ion transmembrane transporter activity